Organism: Saccharomyces cerevisiae S288C
EC: 1.2.1.16
General function: Involved in oxidoreductase activity
Specific function: Succinate semialdehyde + NAD(P)(+) + H(2)O = succinate + NAD(P)H

Pathways:
Glutamate Metabolism (PW002376); Tyrosine metabolism (PW002441); Alanine, aspartate and glutamate metabolism (ec00250); Butanoate metabolism (ec00650); Tyrosine metabolism (ec00350)

Reactions:
Succinic acid semialdehyde + water + NADP => NADPH + Succinic acid + hydron
NADP + water + Succinic acid semialdehyde => NADPH + hydron + Succinic acid

Metabolites:
Succinic acid semialdehyde; Succinic acid; NADPH; NADP; hydron; water; succinate semialdehyde

Gene Ontology:
Function: catalytic activity; oxidoreductase activity; oxidoreductase activity, acting on the aldehyde or oxo group of donors; oxidoreductase activity, acting on the aldehyde or oxo group of donors, NAD or NADP as acceptor
Process: metabolic process; oxidation reduction

References:
PMID 7813418

Protein: Succinate-semialdehyde dehydrogenase [NADP+] (UGA2, YBR006W, UniProt P38067); also called SSDH